Reaction: Phosphatidylcholine(22:6(4Z,7Z,10Z,13Z,16Z,19Z)/20:4(8Z,11Z,14Z,17Z)) (MNXM1093818) + 2 NADH (MNXM10) + 2 Ferricytochrome b5 (MNXM726596) + O2 (MNXM735438) = Phosphatidylcholine(22:6(4Z,7Z,10Z,13Z,16Z,19Z)/20:5(5Z,8Z,11Z,14Z,17Z)) (MNXM1093821) + 2 Ferrocytochrome b5 (MNXM726614) + 2 NAD(+) (MNXM8) + 2 H2O (WATER)
Not balanced or not checked.
Compounds:
- Phosphatidylcholine(22:6(4Z,7Z,10Z,13Z,16Z,19Z)/20:4(8Z,11Z,14Z,17Z)) (MNXM1093818; biggM:pc226n3203n3)
- NADH (MNXM10; chebi:57945), C21H27N7O14P2, charge -2, SMILES NC(=O)C1=CN([C@@H]2O[C@H](COP(=O)([O-])OP(=O)([O-])OC[C@H]3O[C@@H](N4C=NC5=C4N=CN=C5N)[C@H](O)[C@@H]3O)[C@@H](O)[C@H]2O)C=CC1
- Ferricytochrome b5 (MNXM726596; biggM:ficytb5)
- O2 (MNXM735438; chebi:15379), O2, charge 0, SMILES O=O
- Phosphatidylcholine(22:6(4Z,7Z,10Z,13Z,16Z,19Z)/20:5(5Z,8Z,11Z,14Z,17Z)) (MNXM1093821; biggM:pc226n3205n3)
- Ferrocytochrome b5 (MNXM726614; biggM:focytb5)
- NAD(+) (MNXM8; chebi:57540), C21H26N7O14P2, charge -1, SMILES NC(=O)C1=CC=C[N+]([C@@H]2O[C@H](COP(=O)([O-])OP(=O)([O-])OC[C@H]3O[C@@H](N4C=NC5=C4N=CN=C5N)[C@H](O)[C@@H]3O)[C@@H](O)[C@H]2O)=C1
- H2O (WATER; mnx:WATER), H2O, charge 0, SMILES [H]O[H]

The same reaction in each source database:
- BiGG: 2 H2O H2O + 2 Nicotinamide adenine dinucleotide + 2 Ferrocytochrome b5 + Phosphatidylcholine(22:6(4Z,7Z,10Z,13Z,16Z,19Z)/20:5(5Z,8Z,11Z,14Z,17Z)) = 2 Nicotinamide adenine dinucleotide - reduced + O2 O2 + 2 Ferricytochrome b5 + Phosphatidylcholine(22:6(4Z,7Z,10Z,13Z,16Z,19Z)/20:4(8Z,11Z,14Z,17Z))

Names: Delta 5 desaturase (22:6(4Z,7Z,10Z,13Z,16Z,19Z)/20:5(5z,8Z,11Z,14Z,17Z))(PC sn-2)

Source identifiers: BiGG PCD5DS_DHA_EPA_sn2_c
MetaNetX MNXR160338
